Automatic matches of the figure's words to Homo sapiens gene names (unchecked): IMPACT, SSB

Caption: Summary of findings of SSB-mediated effects. A) three months and B) six months. SSB- sugar-sweetened beverage, AMI- acute myocardial infarction, NOGP- Non-oxidative glucose pathways, HBP- Hexosamine biosynthetic pathway.
Paper: The impact of sugar-sweetened beverage intake on rat cardiac function. Natasha Driescher, et al. Heliyon. 2019 Mar;5(3):e01357. PMC6429811, F8
Pathway figure: Summary of findings of SSB-mediated effects
